Curated chemical-gene interactions, Comparative Toxicogenomics Database
Organism: Danio rerio

Effects on cell and tissue processes:
- the compound affects pericardium development, in Pericardium (PMID 34022403)
- the compound analog affects pericardium development, in Pericardium (PMID 34022403)
- the compound affects vitellogenesis, in Yolk Sac (PMID 34022403)
- the compound analog affects vitellogenesis, in Yolk Sac (PMID 34022403)

Compound: asphalt (MeSH C006647)
